Psat1, phosphoserine aminotransferase 1 (Mus musculus)
======================================================

Lipid-related gene in the LIPID MAPS Proteome Database (LMP004699). Gene ID 107272. UniProt Q543K5, Q3U6K9.

Synonyms: D8Ertd814e; EPIP; PSA; Psat
Map Location: 19 A 19 10.86 cM
Catalytic Activity: O-phospho-L-serine + 2-oxoglutarate = 3- phosphonooxypyruvate + L-glutamate.
Cofactor: Note=Pyridoxal phosphate. ;
Pathway: Amino-acid biosynthesis; L-serine biosynthesis; L-serine from 3-phospho-D-glycerate: step 2/3.
GO function: pyridoxal phosphate binding (IEA)
GO process: L-serine biosynthetic process (IEA)
GO component: FO-phospho-L-serine:2-oxoglutarate aminotransferase activity (IEA)
Domains: Aminotransferase class V domain; Aminotransferase class-V, pyridoxal-phosphate binding site; Phosphoserine aminotransferase; Phosphoserine aminotransferase, subgroup; Pyridoxal phosphate-dependent transferase; Pyridoxal phosphate-dependent transferase, major region, subdomain 1; Pyridoxal phosphate-dependent transferase, major region, subdomain 2